Relations of Homo sapiens INMT in KEGG, through Pathway Commons
The pairs below are inferred automatically from reactions and complexes. Any citations are for those, not for the pair itself.

INMT catalyses a step that follows the step catalysed by AMD1; BHMT; COMT; COQ3; COQ5; CPOX; GAMT [PMID 2001229]; GNMT; HNMT; KMT5B; MAT2B [PMID 2897456, 3350800, 9175157, 10514445, 10552930, 10644686 and 1 more]; METTL6; NNMT; PEMT; PNMT; TPMT.
INMT catalyses a step that precedes the step catalysed by AMD1; BHMT; COMT; COQ3; COQ5; CPOX; GAMT [PMID 2001229]; GNMT; HNMT; KMT5B; MAT2B; METTL6; NNMT; PEMT; PNMT; TPMT.